Reaction: adenosine 3',5'-bisphosphate + 2-methoxyestrone 3-sulfate = 3'-phosphoadenylyl sulfate + 2-methoxyestrone
Mass and charge balanced.
Compounds:
- adenosine 3',5'-bisphosphate (MNXM1103458; chebi:58343), C10H11N5O10P2, charge -4, SMILES NC1=NC=NC2=C1N=CN2[C@@H]1O[C@H](COP(=O)([O-])[O-])[C@@H](OP(=O)([O-])[O-])[C@H]1O
- 2-methoxyestrone 3-sulfate (MNXM35236; chebi:1191), C19H24O6S, charge 0, SMILES COC1=CC2=C(C=C1OS(=O)(=O)O)CC[C@H]1[C@H]3CCC(=O)[C@@]3(C)CC[C@@H]21
- 3'-phosphoadenylyl sulfate (MNXM1104555; chebi:58339), C10H11N5O13P2S, charge -4, SMILES NC1=NC=NC2=C1N=CN2[C@@H]1O[C@H](COP(=O)([O-])OS(=O)(=O)[O-])[C@@H](OP(=O)([O-])[O-])[C@H]1O
- 2-methoxyestrone (MNXM4971; chebi:1189), C19H24O3, charge 0, SMILES COC1=CC2=C(C=C1O)CC[C@@H]1[C@@H]2CC[C@]2(C)C(=O)CC[C@@H]12

The same reaction in each source database:
- KEGG: 3'-Phosphoadenylyl sulfate + 2-Methoxyestrone <=> Adenosine 3',5'-bisphosphate + 2-Methoxyestrone 3-sulfate
- ModelSEED: 3-phosphoadenylylsulfate + 2-Methoxyestrone = Adenosine 3-5-bisphosphate + H+ + 2-Methoxyestrone 3-sulfate

Names: 3'-phosphoadenylylsulfate:phenolic-steroid sulfotransferase; 3'-Phosphoadenylylsulfate:phenolic-steroid sulfotransferase; R00536; steroid sulfotransferase
EC numbers: 2.8.2.15 (steroid sulfotransferase)
Source identifiers: KEGG R00536, ModelSEED rxn00386
MetaNetX MNXR106568
